Whole-exome sequencing in cerebrovascular diseases
Genes to therapy: a comprehensive literature review of whole-exome sequencing in neurology and neurosurgery. Joecelyn Kirani Tan, et al. Eur J Med Res. 2024;29(NA). PMC11552425, F2

Role of whole-exome sequencing in cerebrovascular diseases. ACOT4, Acyl-CoA Thioesterase 4; CHST14, Carbohydrate Sulfotransferase 14; CVDs, Cardiovascular Diseases; EDIL3, EGF-Like Repeats and Discoidin I-Like Domains 3; LRP2, Low-Density Lipoprotein Receptor-Related Protein 2; MUC5B, Mucin 5B, Oligomeric Mucus/Gel-Forming; NECD, Notch Endocrine Complex Delta (Typically referred to as NOTCH1 or Notch Receptor 1); NFX1, Nuclear Transcription Factor, X-Box Binding 1; NICD, Notch Intracellular Domain (part of the Notch signaling pathway); NNTM, Nicotinamide Nucleotide Transhydrogenase (Typically referred to as NNT); PALD1, Phosphatase Domain Containing, Paladin 1; PDE4DIP, Phosphodiesterase 4D Interacting Protein; PLOD3, Procollagen-Lysine,2-Oxoglutarate 5-Dioxygenase 3; SNPs, Single-Nucleotide Polymorphisms; TMEM132B, Transmembrane Protein 132B; TPO, Thyroid Peroxidase; TRPV3, Transient Receptor Potential Cation Channel Subfamily V Member 3

Automatic matches of the figure's words to Homo sapiens gene names (unchecked): EDIL3, TMEM132B, PDE4DIP, TRPV3, ACOT4, AN, NOTCH3, PLOD3, ADAM10, NFX1, NTM, TPO, ACVRL1, MUC5B, LRP2, CHST14
